Pathway figure: Armed oHSVs for GBM treatment
Paper: The Current State of Oncolytic Herpes Simplex Virus for Glioblastoma Treatment. Hong-My Nguyen, et al. Oncolytic Virother. 2021;10:1-27. PMC7917312, Figure 2
Candidate Homo sapiens genes, from OCR of the figure and alias matching: IFNG, ULBP3, EIF2A, KLRG1, CDH1

Caption: Armed oHSVs for GBM treatment. This figure represents different transgene variants that are inserted in the oHSV genome to enhance the anti-tumor efficacy of oHSV. (A) oHSV armed with cytokine such as IL-12, which induces Th1 differentiation, stimulates growth and cytotoxicity of NKs, increases IFN-γ production, and inhibits angiogenesis. (B) oHSV armed with angiogenic inhibitors decrease tumor vascularity (CD31+ vessels) or VEGF, inhibit anti-viral macrophages, and increase viral spread. (C) oHSV can be engineered to replace one copy of γ34.5 with GADD34. GADD34 binds to PP1 and promotes eIF-2α dephosphorylation - a function that corresponds to γ34.5 in HSV. Since GADD34 does not possess beclin-1-binding motifs of γ34.5, it does not produce neurotoxicity as wild-type HSV containing both copies of γ34.5. (D) Localized expression of anti-PD-1 by an oHSV inhibits PD-1/PD-L1 engagement, prevents T cell exhaustion and unleashes anti-tumor immunity. (E) oHSV can be armed with CDH-1 gene, which encodes for E-cadherin – an adhesion molecule and a ligand for an inhibitory receptor expressed on NK cells (KLRG1). E-cadherin can cooperate with nectin-1 and promote cell-to-cell adherent junctions and enhance cell-to-cell oHSV spread. Another strategy to increase viral spread is to create an oHSV that expresses chondroitinase ABC, which removes side chain of CSPG, prevents extracellular space tortuosity, and thus, facilitates viral spread. (F) PTENα expressed by an oHSV metabolizes PIP3 prevents activation of the PI3K/AKT/mTOR signaling pathway and inhibits tumor growth and migration. (G) oHSV armed with ULBP3 enhances anti-tumor immunity. ULBP3 is a ligand for NKG2D. ULBP3-NKG2D interaction augments the anti-tumor activity of NK cells. (H) oHSV can be armed with pro-drug activating genes such as CYP2B1 (which converts CPA to PM) and shiCE (which converts CPT11 to SN-38) to enhance the conversion of these pro-drugs into their anti-cancer active metabolites.
